Relations of Homo sapiens RBM3 in PhosphoSitePlus, through Pathway Commons

RBM3 has its phosphorylation controlled by AURKB [PMID 18669648, 19276368, 20068231, 21659604, 21712546, 21857030 and 12 more].